benphothiamine
Homo sapiens, Comparative Toxicogenomics Database, MeSH C013835

Benphothiamine results in decreased phosphorylation of protein:
- MAPT (PMID 29860433)

Effects on cell and tissue processes:
- benphothiamine inhibits the reaction [MAPT protein results in increased cell death], in Spinal Cord, Motor Neurons (PMID 29860433)
- benphothiamine inhibits the reaction [MAPT protein results in increased lipid catabolic process], in Spinal Cord, Motor Neurons (PMID 29860433)
- benphothiamine inhibits the reaction [MAPT protein results in increased locomotion involved in locomotory behavior] (PMID 29860433)
- benphothiamine inhibits the reaction [MAPT protein results in decreased memory] (PMID 29860433)
- [benphothiamine co-treated with MAPT protein] results in increased mitochondrial DNA replication, in Frontal Lobe (PMID 29860433)
- benphothiamine inhibits the reaction [MAPT protein results in decreased mitochondrial electron transport, NADH to ubiquinone], in Frontal Lobe (PMID 29860433)
- benphothiamine inhibits the reaction [MAPT protein results in increased protein modification process], in Spinal Cord, Motor Neurons (PMID 29860433)
- benphothiamine inhibits the reaction [MAPT protein results in increased protein oxidation], in Spinal Cord, Motor Neurons (PMID 29860433)
- benphothiamine inhibits the reaction [MAPT protein results in decreased superoxide dismutase activity], in Frontal Lobe (PMID 29860433)
- MAPT protein affects the reaction [benphothiamine results in increased thiamine diphosphate biosynthetic process], in Liver (PMID 29860433)
- MAPT protein affects the reaction [benphothiamine results in increased thiamine diphosphate biosynthetic process], in Blood (PMID 29860433)
